CYP3A43 (Homo sapiens): relations recorded in Comparative Toxicogenomics Database
Pathway Commons computed the links between genes from records about chemicals. Many just mean that two genes share a chemical or a treatment in the cited papers.

CYP3A43 catalyses a step that follows the step catalysed by AKR1C3 [PMID 15548719, 19010312, 20036328]; ALPP [PMID 1495895, 15548719]; CYP11B2 [PMID 12783697, 15548719]; HSD17B3 [PMID 12429500, 15548719, 15579107, 17071532, 17158782]; HSD3B1 [PMID 15548719, 16054388].
CYP3A43 controls consumption of testosterone [PMID 9644715, 11160876, 15548719, 15579107].
CYP3A43 has its expression controlled by PPARA [PMID 19710929].
CYP3A43 has its state changed by ABCC1 [PMID 12018890, 23052202, 26598702]; AQP9 [PMID 15336539, 16968895, 19100828, 23563754, 25953102, 26598702]; CSF3 [PMID 22940758, 26598702]; SLC2A1 [PMID 17064664, 26598702].
CYP3A43 is affected by 2,3,7,8-tetrachlorodibenzodioxine [PMID 22298810]; Arsenic Trioxide [PMID 15761015, 26598702]; CGP 52608 [PMID 28238834]; N,N-diethyl-m-toluamide [PMID 27091632]; N-Nitrosopyrrolidine [PMID 32234424]; aflatoxin B1 [PMID 20106945, 21632981, 27153756]; benzo[a]pyrene [PMID 27901495, 32234424]; beta-carotene [PMID 17034753]; bis(2-ethylhexyl) phthalate [PMID 31163220]; bosentan [PMID 29761207]; carbamazepine [PMID 17112801]; cyclosporin A [PMID 20106945]; cylindrospermopsin [PMID 23726867]; fipronil [PMID 27091632]; formaldehyde [PMID 27905399]; obeticholic acid [PMID 27939613]; paracetamol [PMID 22230336]; pirinixic acid [PMID 19710929]; senecionine [PMID 26100227]; tebuconazole [PMID 30458266]; troglitazone [PMID 25572481]; urethane [PMID 28818685].
CYP3A43 is in a complex with RORA.